Organism: Shigella flexneri

Sub-pathway: L-serine from 3-phospho-D-glycerate
Step 1 of 3: D-3-phosphoglycerate dehydrogenase, gene serA (SF2898), UniProt P0A9T3, EC 1.1.1.95, 1.1.1.399
  (2R)-3-phosphoglycerate + NAD(+) = 3-phosphooxypyruvate + NADH + H(+) [RHEA:12641]
  (R)-2-hydroxyglutarate + NAD(+) = 2-oxoglutarate + NADH + H(+) [RHEA:49612]
  Regulation: In bacteria displays feedback inhibition by L-serine.
  Function: Catalyzes the reversible oxidation of 3-phospho-D-glycerate to 3-phosphonooxypyruvate, the first step of the phosphorylated L-serine biosynthesis pathway. Also catalyzes the reversible oxidation of 2-hydroxyglutarate to 2-oxoglutarate.
Step 2 of 3: Phosphoserine aminotransferase, gene serC (SF0902), UniProt Q83LP3, EC 2.6.1.52
  O-phospho-L-serine + 2-oxoglutarate = 3-phosphooxypyruvate + L-glutamate [RHEA:14329]
  4-(phosphooxy)-L-threonine + 2-oxoglutarate = (R)-3-hydroxy-2-oxo-4-phosphooxybutanoate + L-glutamate [RHEA:16573]
  Cofactors: pyridoxal 5'-phosphate
  Location: Cytoplasm
  Evidence for the pathway: by sequence model
Step 3 of 3: Phosphoserine phosphatase, gene serB (SF4420), UniProt P0AGB2, EC 3.1.3.3
  O-phospho-L-serine + H2O = L-serine + phosphate [RHEA:21208]
  O-phospho-D-serine + H2O = D-serine + phosphate [RHEA:24873]
  Cofactors: Mg(2+)
  Function: Catalyzes the dephosphorylation of phosphoserine (P-Ser).

Pathway: L-serine biosynthesis (amino-acid biosynthesis) in Shigella flexneri.
